Organism: Saccharomyces cerevisiae S288C
Assembly: Heterotetramer

Components:
1. SEC22 (Protein transport protein SEC22, UniProt P22214), 1 copy
2. BET1 (Protein transport protein BET1, UniProt P22804), 1 copy
3. BOS1 (Protein transport protein BOS1, UniProt P25385), 1 copy
4. SED5 (Integral membrane protein SED5, UniProt Q01590), 1 copy

Evidence: physical interaction evidence used in manual assertion (ECO:0000353); intact:EBI-2643019
References: PMID 16912714, PMID 11959998, PMID 11001058, PMID 24119662

Complex: Golgi SNARE complex SED5-BOS1-BET1-SEC22
Complex Portal accession: CPX-1854

SNARE complex required for fusion of endoplasmic reticulum-derived vesicles at the cis-Golgi cisternae. Mediates membrane fusion through the spontaneous assembly of four complementary SNARE (soluble N-ethylmaleimide-sensitive factor attachment protein receptors) motifs. SNAREs bind to each other in-trans, that is, with SNAREs anchored in each apposed tethered membrane. The assembly process leads to a tight connection between the linked membranes and initiates membrane fusion.

Properties: When interacting sets of SNAREs are combined, the SNARE motifs spontaneously associate to form elongated coiled coils of four intertwined, parallel alpha-helices (a SNAREpin), with each helix being provided by a different SNARE motif. The centre of the bundle contains 16 stacked layers of interacting side chains. These layers are largely hydrophobic, except for a central 0 layer that contains three highly conserved glutamine (Q) residues and one highly conserved arginine (R) residue. SNARE motifs are classified into Qa-, Qb-, Qc- and R-SNAREs and the hetero-oligomeric SNARE complexes that drive membrane fusion require that each parallel four-helix bundles is invariant and contains one each of the Qa-, Qb-, Qc- and R-SNAREs.

Gene Ontology: intracellular protein transport (GO:0006886); vesicle fusion with Golgi apparatus (GO:0048280); SNARE complex (GO:0031201); endoplasmic reticulum membrane (GO:0005789); vesicle fusion (GO:0006906); endoplasmic reticulum to Golgi vesicle-mediated transport (GO:0006888)